# GPD2 (Glycerol-3-phosphate dehydrogenase, mitochondrial, P43304), Homo sapiens

Lipid metabolism enzyme curated in SwissLipids (SLP:000000147). Curated reactions: 1.

1. sn-glycerol 3-phosphate + a quinone => glycerone phosphate + a quinol (RHEA:18978)